MNXR135466: alpha-galactosidase

Reaction: myo-inositol (MNXM1105941) + D-galactose (MNXM1108176) = H2O (WATER)
Not balanced or not checked.
Compounds:
- myo-inositol (MNXM1105941; chebi:17268), C6H12O6, charge 0, SMILES O[C@H]1[C@H](O)[C@@H](O)[C@H](O)[C@@H](O)[C@H]1O
- D-galactose (MNXM1108176; chebi:4139), C6H12O6, charge 0, SMILES OC[C@H]1OC(O)[C@H](O)[C@@H](O)[C@H]1O
- H2O (WATER; mnx:WATER), H2O, charge 0, SMILES [H]O[H]
EC numbers: 3.2.1.22 (alpha-galactosidase)

The same reaction in each source database:
- ModelSEED rxn07041: H2O = Galactose + L-Inositol
